Text mining of the figure suggests these Homo sapiens genes: PIEZO1, CDH5, SRC, PDE4D

Caption: Model of the role of Piezo1 and Gq/G11 proteins in endothelial response to different flow patterns. (A and B) Laminar flow (A) and disturbed flow (B) activate the same initial signaling processes involving the mechanosensitive cation channel Piezo1 and the purinergic receptor P2Y2, as well as Gq/G11-mediated signaling and activation of the mechanosignaling complex consisting of PECAM-1, VE-cadherin, and VEGFR2. In cells exposed to laminar flow, integrins are not activated and this initial signal transduction pathway promotes atheroprotective signaling including activation of eNOS through PI-3-kinase and AKT. Through incompletely understood pathways, eNOS is also activated by cAMP acting through protein kinase A (PKA). In cells exposed to disturbed flow, activation of the initial signaling pathway results in integrin activation, which promotes via focal adhesion kinase (FAK) NF-κB activation and atherogenic signaling, as well as reduced eNOS activation by promoting cAMP degradation via activation of phosphodiesterase 4D (PDE4D).
Paper: Piezo1 and Gq/G11 promote endothelial inflammation depending on flow pattern and integrin activation. Julián Albarrán-Juárez, et al. J Exp Med. 2018 Oct 1;215(10):2655-2672. PMC6170174, F8
Pathway figure: The role of Piezo1 and Gq/G11 proteins in endothelial response to different flow patterns
